# BAALC
Organism: Homo sapiens
Identifier: Q8WXS3
Protein name: Brain and acute leukemia cytoplasmic protein

Regulation collected from pathway and interaction resources:
1. AR (Androgen receptor) regulates transcription of BAALC [HTRIdb; PMID 20610535]
2. RUNX1 (Runt-related transcription factor 1) induces transcription of BAALC [SIGNOR, TRRUST, DoRothEA confidence D; PMID 22493267]
3. Binding partners, no direction known: MDFI [HPRD, SPIKE; PMID 16189514, 16713569]

Intercellular roles and location: intracellular